PTTG2: innate immunity interactions
Curated in InnateDB. Organism: Homo sapiens.

APP interacts with PTTG2 (physical association). protein array, PMID 21832049
PTTG2 interacts with POLR2F (transcriptional regulation; PTTG2 dna). chromatin immunoprecipitation assay, lymphocyte, Burkitt lymphoma cell line, PMID 23994473